Organism: Mycobacterium tuberculosis (strain CDC 1551 / Oshkosh)

Sub-pathway: N-acetyl-alpha-D-glucosamine 1-phosphate from alpha-D-glucosamine 6-phosphate (route II)
Step 2 of 2: Bifunctional protein GlmU, gene glmU (MT1046), UniProt P9WMN2, EC 2.7.7.23, 2.3.1.157
  alpha-D-glucosamine 1-phosphate + acetyl-CoA = N-acetyl-alpha-D-glucosamine 1-phosphate + CoA + H(+) [RHEA:13725]
  N-acetyl-alpha-D-glucosamine 1-phosphate + UTP + H(+) = UDP-N-acetyl-alpha-D-glucosamine + diphosphate [RHEA:13509]
  Cofactors: Mg(2+)
  Location: Cytoplasm
  Function: Catalyzes the last two sequential reactions in the de novo biosynthetic pathway for UDP-N-acetylglucosamine (UDP-GlcNAc). The C-terminal domain catalyzes the transfer of acetyl group from acetyl coenzyme A to glucosamine-1-phosphate (GlcN-1-P) to produce N-acetylglucosamine-1-phosphate (GlcNAc-1-P), which is converted into UDP-GlcNAc by the transfer of uridine 5-monophosphate (from uridine 5-triphosphate), a reaction catalyzed by the N-terminal domain.
  Evidence for the pathway: by sequence model

Sub-pathway: UDP-N-acetyl-alpha-D-glucosamine from N-acetyl-alpha-D-glucosamine 1-phosphate
Step 1 of 1: Bifunctional protein GlmU, gene glmU (MT1046), UniProt P9WMN2, EC 2.7.7.23, 2.3.1.157
  alpha-D-glucosamine 1-phosphate + acetyl-CoA = N-acetyl-alpha-D-glucosamine 1-phosphate + CoA + H(+) [RHEA:13725]
  N-acetyl-alpha-D-glucosamine 1-phosphate + UTP + H(+) = UDP-N-acetyl-alpha-D-glucosamine + diphosphate [RHEA:13509]
  Cofactors: Mg(2+)
  Location: Cytoplasm
  Evidence for the pathway: by sequence model

Pathway: UDP-N-acetyl-alpha-D-glucosamine biosynthesis (nucleotide-sugar biosynthesis) in Mycobacterium tuberculosis (strain CDC 1551 / Oshkosh).
